EC 2.1.1.22: carnosine N-methyltransferase (BRENDA)
Synonyms: C9orf41, Carmt1, carnosine N-methyltransferase 2, UPF0586 protein C9orf41 homolog, YNL092W
KEGG pathways: Histidine metabolism

Protein in Gallus gallus: White Rock chick [McManus 1962]; CARNMT1 (F1N9S8) [Drozak 2015]; U3NEE3 [Drozak 2013]
Natural substrates and products in Gallus gallus: S-adenosyl-L-methionine + carnosine -> S-adenosyl-L-homocysteine + anserine (biosynthesis of anserine) [McManus 1962]
Substrates and products in Gallus gallus: S-adenosyl-L-methionine + carnosine -> S-adenosyl-L-homocysteine + anserine [McManus 1962, Drozak 2015, Drozak 2013]; S-adenosyl-L-methionine + 3-aminobutanoyl-His -> S-adenosyl-L-homocysteine + 3-aminobutanoyl-Ntau-methyl-L-His (product: about 50% of the activity with carnosine) [Drozak 2015]; S-adenosyl-L-methionine + Gly-Gly-His -> S-adenosyl-L-homocysteine + Gly-Gly-Ntau-methyl-L-His (similar activity as with carnosine) [Drozak 2015]; S-adenosyl-L-methionine + Gly-His -> S-adenosyl-L-homocysteine + Gly-Ntau-methyl-L-His (similar activity as with carnosine) [Drozak 2015]; very poor substrates: anserine, imidazole-4-acetic acid, imidazole-4-acrylic acid, L-histidine, histamine, imidazole [Drozak 2013]
Metals and ions in Gallus gallus: Co2+ (inhibitory, reversible by addition of EDTA) [McManus 1962]; Mn2+ (inhibitory, reversible by addition of EDTA) [McManus 1962]; Zn2+ (inhibitory, reversible by addition of EDTA) [McManus 1962]
KM in Gallus gallus: 0.09 mM for S-adenosyl-L-methionine [McManus 1962]; 4 mM for carnosine [McManus 1962]; 0.025 mM for S-adenosyl-L-methionine (pH 7.5, 30°C) [Drozak 2015]; 6.59 mM for carnosine (pH 7.5, 30°C) [Drozak 2015]; 1.646 mM for carnosine (pH 7.5, 37°C) [Drozak 2013]
kcat in Gallus gallus: 0.003 s-1 for carnosine (pH 7.5, 30°C) [Drozak 2015]; 0.042 s-1 for S-adenosyl-L-methionine (pH 7.5, 30°C) [Drozak 2015]; 0.008 s-1 for carnosine (pH 7.5, 37°C) [Drozak 2013]; 0.011 s-1 for S-adenosyl-L-methionine (pH 7.5, 37°C) [Drozak 2013]
Specific activity in Gallus gallus: 0.0005 µmol/min/mg (purified enzyme) [McManus 1962]
Function in Gallus gallus: physiological function (cotransfection of COS-7 cells with UPF0586 and carnosine synthase transforms the cells into efficient anserine producers) [Drozak 2015]
Localisation in Gallus gallus: soluble [McManus 1962]; cytosol [Drozak 2015]; nucleus [Drozak 2015]
Source tissue in Gallus gallus: brain (low activity) [McManus 1962]; kidney (much lower activity than in muscle) [McManus 1962]; kidney (about the same activity as in muscle) [McManus 1962]; liver (same activity than in muscle) [McManus 1962]; muscle [McManus 1962, Drozak 2015]; muscle (pectoral muscle) [Drozak 2013]
Subunits in Gallus gallus: monomer (1 * 36375, calculated, 1 * 38000, gel filtration of recombinant protein) [Drozak 2013]
Molecular weight in Gallus gallus: 36375 Da (1 * 36375, calculated, 1 * 38000, gel filtration of recombinant protein) [Drozak 2013]; 38000 Da (1 * 36375, calculated, 1 * 38000, gel filtration of recombinant protein) [Drozak 2013]; 45000 Da (gel filtration) [Drozak 2013]
pH optimum in Gallus gallus: 7.5-8.5 [McManus 1962]
pH range in Gallus gallus: 6-9 [McManus 1962]
Thermal stability in Gallus gallus: 50 °C (no loss of activity within 5 min in presence of carnosine) [McManus 1962]; 50 °C (30% loss of activity when heated for 10 min in presence of carnosine, 70% loss of activity within 3 min in absence of carnosine) [McManus 1962]
Stability in Gallus gallus: stable on freezing and thawing [McManus 1962]
Storage in Gallus gallus: -20°C, very stable [McManus 1962]
Cloning in Gallus gallus: expression in COS-7 cell and HeLa cell [Drozak 2015]; expression in COS-7 and HEK-293T cells [Drozak 2013]
Purification in Gallus gallus: partial [McManus 1962]
Names used in Gallus gallus: C9orf41 [Drozak 2015]; Carmt1 [Drozak 2015]; carnosine N-methyltransferase 2 [Drozak 2013]

Protein in Rattus norvegicus: studied in [McManus 1962]; Carnmt1 (Q5BJZ6) [Drozak 2015]
Natural substrates and products in Rattus norvegicus: S-adenosyl-L-methionine + carnosine -> S-adenosyl-L-homocysteine + anserine (biosynthesis of anserine) [McManus 1962]
Substrates and products in Rattus norvegicus: S-adenosyl-L-methionine + carnosine -> S-adenosyl-L-homocysteine + anserine [McManus 1962, Drozak 2015]; S-adenosyl-L-methionine + homocarnosine -> S-adenosyl-L-homocysteine + homoanserine [McManus 1962]; S-adenosyl-L-methionine + 3-aminobutanoyl-His -> S-adenosyl-L-homocysteine + 3-aminobutanoyl-Ntau-methyl-L-His (product: about 60% of the activity with carnosine) [Drozak 2015]; S-adenosyl-L-methionine + Gly-Gly-His -> S-adenosyl-L-homocysteine + Gly-Gly-Ntau-methyl-L-His (similar activity as with carnosine) [Drozak 2015]; S-adenosyl-L-methionine + Gly-His -> S-adenosyl-L-homocysteine + Gly-Ntau-methyl-L-His (similar activity as with carnosine) [Drozak 2015]
KM in Rattus norvegicus: 0.042 mM for S-adenosyl-L-methionine (pH 7.5, 30°C) [Drozak 2015]; 3.33 mM for carnosine (pH 7.5, 30°C) [Drozak 2015]
kcat in Rattus norvegicus: 0.003 s-1 for carnosine (pH 7.5, 30°C) [Drozak 2015]; 0.078 s-1 for S-adenosyl-L-methionine (pH 7.5, 30°C) [Drozak 2015]
Function in Rattus norvegicus: physiological function (cotransfection of COS-7 cells with UPF0586 and carnosine synthase transforms the cells into efficient anserine producers) [Drozak 2015]
Localisation in Rattus norvegicus: cytosol [Drozak 2015]; nucleus [Drozak 2015]
Source tissue in Rattus norvegicus: brain (low activity) [McManus 1962]; heart (low activity) [McManus 1962]; kidney [McManus 1962]; liver (20% of activity in muscle) [McManus 1962]; lung [McManus 1962]; muscle [McManus 1962, Drozak 2015]
Cloning in Rattus norvegicus: expression in COS-7 cell and HeLa cell [Drozak 2015]
Names used in Rattus norvegicus: Carmt1 [Drozak 2015]; UPF0586 protein C9orf41 homolog [Drozak 2015]

Protein in Homo sapiens: CARNMT1 (Q8N4J0) [Drozak 2015]
Substrates and products in Homo sapiens: S-adenosyl-L-methionine + 3-aminobutanoyl-His -> S-adenosyl-L-homocysteine + 3-aminobutanoyl-Ntau-methyl-His (product: about 50% of the activity with carnosine) [Drozak 2015]; S-adenosyl-L-methionine + carnosine -> S-adenosyl-L-homocysteine + anserine [Drozak 2015]; S-adenosyl-L-methionine + Gly-Gly-His -> S-adenosyl-L-homocysteine + Gly-Gly-Ntau-methyl-L-His (similar activity as with carnosine) [Drozak 2015]; S-adenosyl-L-methionine + Gly-His -> S-adenosyl-L-homocysteine + Gly-Ntau-methyl-L-His (similar activity as with carnosine) [Drozak 2015]
KM in Homo sapiens: 0.053 mM for S-adenosyl-L-methionine (pH 7.5, 30°C) [Drozak 2015]; 4.96 mM for carnosine (pH 7.5, 30°C) [Drozak 2015]
kcat in Homo sapiens: 0.002 s-1 for carnosine (pH 7.5, 30°C) [Drozak 2015]; 0.06 s-1 for S-adenosyl-L-methionine (pH 7.5, 30°C) [Drozak 2015]
Function in Homo sapiens: physiological function (cotransfection of COS-7 cells with UPF0586 and carnosine synthase transforms the cells into efficient anserine producers) [Drozak 2015]
Localisation in Homo sapiens: cytosol [Drozak 2015]; nucleus [Drozak 2015]
Source tissue in Homo sapiens: muscle [Drozak 2015]
Cloning in Homo sapiens: expression in COS-7 cell and HeLa cell [Drozak 2015]
Names used in Homo sapiens: C9orf41 [Drozak 2015]; Carmt1 [Drozak 2015]

Protein in Saccharomyces cerevisiae: YNL092W (P53934) [Liu 2017]
Variants in Saccharomyces cerevisiae: C123A (mutation in disulfide bridge, displays strongly enhanced activity compared to that of wild-type) [Liu 2017]; C238A (mutation in disulfide bridge, significantly reduces the activity) [Liu 2017]; D278A/T279A (mutant barely displays any affinity to SAM) [Liu 2017]; E167A (mutant barely displays any affinity to SAM) [Liu 2017]; H309A (about 40% of wild-type activity) [Liu 2017]; L307F (activity similar to wild-type) [Liu 2017]; N274A (substantial reduction in expression level. Mutant barely displays any affinity to SAM) [Liu 2017]; Q108A (mutant barely displays any affinity to SAM) [Liu 2017]; R111A (mutant barely displays any affinity to SAM) [Liu 2017]; S104A (activity similar to wild-type) [Liu 2017]; S234A (mutant barely displays any affinity to SAM) [Liu 2017]; Y286A (about 10fold lower affinity to SAM than wild-type) [Liu 2017]; Y371A (substantial reduction in expression level, mutant barely displays any affinity to SAM) [Liu 2017]
Crystal structure in Saccharomyces cerevisiae: structure in complex with SAH. At the cofactor-binding site, SAH forms an extensive interaction network with the enzyme. Two disulfide bridges might be functionally important to the enzyme [Liu 2017]
Names used in Saccharomyces cerevisiae: YNL092W [Liu 2017]

Protein in Cavia porcellus: studied in [McManus 1962]
Natural substrates and products in Cavia porcellus: S-adenosyl-L-methionine + carnosine -> S-adenosyl-L-homocysteine + anserine (biosynthesis of anserine) [McManus 1962]
Substrates and products in Cavia porcellus: S-adenosyl-L-methionine + carnosine -> S-adenosyl-L-homocysteine + anserine [McManus 1962]; S-adenosyl-L-methionine + homocarnosine -> S-adenosyl-L-homocysteine + homoanserine [McManus 1962]; S-adenosyl-L-methionine + L-histidine -> S-adenosyl-L-homocysteine + Ntau-methyl-L-histidine [McManus 1962]
Source tissue in Cavia porcellus: brain (low activity) [McManus 1962]; heart (low activity) [McManus 1962]; kidney (much lower activity than in muscle) [McManus 1962]; lung [McManus 1962]; muscle [McManus 1962]

Protein in Oryctolagus cuniculus: studied in [McManus 1962, Raghavan 1992]
Natural substrates and products in Oryctolagus cuniculus: S-adenosyl-L-methionine + carnosine -> S-adenosyl-L-homocysteine + anserine (biosynthesis of anserine) [McManus 1962]; actin peptide H + S-adenosyl-L-methionine -> actin peptide H methylated at N1-position of histidine + S-adenosyl-L-homocysteine (synthetic peptide based on amino acid sequence of actin) [Raghavan 1992]; S-adenosyl-L-methionine + carnosine -> S-adenosyl-L-homocysteine + anserine [Raghavan 1992]
Substrates and products in Oryctolagus cuniculus: S-adenosyl-L-methionine + carnosine -> S-adenosyl-L-homocysteine + anserine [McManus 1962]; S-adenosyl-L-methionine + L-histidine -> S-adenosyl-L-homocysteine + Ntau-methyl-L-histidine [McManus 1962, Raghavan 1992]
KM in Oryctolagus cuniculus: 1.5 mM for Actin peptide H [Raghavan 1992]
Source tissue in Oryctolagus cuniculus: kidney (much lower activity than in muscle) [McManus 1962]; muscle [McManus 1962, Raghavan 1992]
Molecular weight in Oryctolagus cuniculus: 85000 Da (gel filtration, sucrose density gradient centrifugation) [Raghavan 1992]

Protein in Felis catus: studied in [McManus 1962]
Natural substrates and products in Felis catus: S-adenosyl-L-methionine + carnosine -> S-adenosyl-L-homocysteine + anserine (biosynthesis of anserine) [McManus 1962]
Substrates and products in Felis catus: S-adenosyl-L-methionine + carnosine -> S-adenosyl-L-homocysteine + anserine [McManus 1962]
Source tissue in Felis catus: kidney (much lower activity than in muscle) [McManus 1962]; muscle [McManus 1962]

Protein in Saccharomyces cerevisiae ATCC 204508: YNL092W (P53934) [Liu 2017]

References:
[McManus 1962] McManus, R. Enzymatic synthesis of anserine in skeletal muscle by N-methylation of carnosine (1962), J. Biol. Chem., 237, 1207-1211.
[Raghavan 1992] Raghavan, M.; Lindberg, U.; Schutt, C. The use of alternative substrates in the characterization of actin-methylating and carnosine-methylating enzymes (1992), Eur. J. Biochem., 210, 311-318.
[Drozak 2015] Drozak, J.; Piecuch, M.; Poleszak, O.; Kozlowski, P.; Chrobok, L.; Baelde, H.J.; de Heer, E. UPF0586 protein C9orf41 homolog is anserine-producing methyltransferase (2015), J. Biol. Chem., 290, 17190-17205.
[Drozak 2013] Drozak, J.; Chrobok, L.; Poleszak, O.; Jagielski, A.K.; Derlacz, R. Molecular identification of carnosine N-methyltransferase as chicken histamine N-methyltransferase-like protein (HNMT-like) (2013), PLoS ONE, 8, e64805.
[Liu 2017] Liu, X.; Wu, J.; Sun, Y.; Xie, W. Substrate recognition mechanism of the putative yeast carnosine N-methyltransferase (2017), ACS Chem. Biol., 12, 2164-2171 .